# alkanal monooxygenase alpha chain
KEGG ortholog K00494
Symbol: luxA
EC: 1.14.14.3

[Reactions catalysed]
- Long-chain aldehyde + Reduced FMN + Oxygen <=> Long-chain fatty acid + hn + FMN + H2O (R10551)

[Pathways]
- Two-component system (map02020)
- Quorum sensing (map02024)

[Functional classification]
- Enzymes > 1. Oxidoreductases > 1.14  Acting on paired donors, with incorporation or reduction of molecular oxygen > 1.14.14  With reduced flavin or flavoprotein as one donor, and incorporation of one atom of oxygen into the other donor > 1.14.14.3  bacterial luciferase

[Cross-references]
- GO: 0047646

[References]
- Szittner R and Meighen E. Nucleotide sequence, expression, and properties of luciferase coded by lux genes from a terrestrial bacterium. J Biol Chem 265:16581-7 (1990) PMID:2204626
